RHEA:42744: 23S rRNA (guanine(1835)-N(2))-methyltransferase

Enzyme classification: EC 2.1.1.174, 23S rRNA (guanine(1835)-N(2))-methyltransferase
Equation: guanosine(1835) in 23S rRNA + S-adenosyl-L-methionine = N(2)-methylguanosine(1835) in 23S rRNA + S-adenosyl-L-homocysteine + H(+)
Participants:
- guanosine(1835) in 23S rRNA: GENERIC:10217; reactive part GMP residue (CHEBI:74269, position 1835)
- S-adenosyl-L-methionine [S-adenosyl-L-methionine zwitterion]: CHEBI:59789; formula C15H23N6O5S, charge 1; SMILES C[S+](CC[C@H]([NH3+])C(=O)[O-])C[C@H]1O[C@@H](n2cnc3c(N)ncnc32)[C@H](O)[C@@H]1O
- N(2)-methylguanosine(1835) in 23S rRNA: GENERIC:10218; reactive part N(2)-methylguanosine 5'-monophosphate residue (CHEBI:74481, position 1835)
- S-adenosyl-L-homocysteine [S-adenosyl-L-homocysteine zwitterion]: CHEBI:57856; formula C14H20N6O5S, charge 0; SMILES Nc1ncnc2c1ncn2[C@@H]1O[C@H](CSCC[C@H]([NH3+])C(=O)[O-])[C@@H](O)[C@H]1O
- H(+) [hydron]: CHEBI:15378; formula H, charge 1; SMILES [H+]
Reaction SMILES (left to right): *O[C@H]1[C@@H](O)[C@H](N2C=NC3=C2N=C(N)NC3=O)O[C@@H]1COP(*)(=O)[O-].C[S+](CC[C@H]([NH3+])C(=O)[O-])C[C@H]1O[C@@H](N2C=NC3=C2N=CN=C3N)[C@H](O)[C@@H]1O>>*O[C@H]1[C@@H](O)[C@H](N2C=NC3=C2N=C(NC)NC3=O)O[C@@H]1COP(*)(=O)[O-].NC1=NC=NC2=C1N=CN2[C@@H]1O[C@H](CSCC[C@H]([NH3+])C(=O)[O-])[C@@H](O)[C@H]1O.[H+]
Status: approved, chemically balanced.
Gene Ontology function: GO:0052916 23S rRNA (guanine(1835)-N(2))-methyltransferase activity
Cross-references: EcoCyc RXN-11635; MetaCyc RXN-11635; KEGG R07234

Enzymes curated in Swiss-Prot (106 proteins, 106 organisms):
- Escherichia coli (strain K12): rlmG, Ribosomal RNA large subunit methyltransferase G (P42596; physiological direction left-to-right; experimental; PMID:17010380)
- Aeromonas hydrophila subsp. hydrophila (strain ATCC 7966 / DSM 30187 / BCRC 13018 / CCUG 14551 / JCM 1027 / KCTC 2358 / NCIMB 9240 / NCTC 8049): rlmG, Ribosomal RNA large subunit methyltransferase G (A0KHC4; by sequence model)
- Aeromonas salmonicida (strain A449): rlmG, Ribosomal RNA large subunit methyltransferase G (A4SQM2; by sequence model)
- Alcanivorax borkumensis (strain ATCC 700651 / DSM 11573 / NCIMB 13689 / SK2): rlmG, Ribosomal RNA large subunit methyltransferase G (Q0VPK2; by sequence model)
- Aliivibrio fischeri (strain ATCC 700601 / ES114) (Vibrio fischeri): rlmG, Ribosomal RNA large subunit methyltransferase G (Q5E6X8; by sequence model)
- Aliivibrio fischeri (strain MJ11) (Vibrio fischeri): rlmG, Ribosomal RNA large subunit methyltransferase G (B5FBH8; by sequence model)
- Aliivibrio salmonicida (strain LFI1238) (Vibrio salmonicida (strain LFI1238)): rlmG, Ribosomal RNA large subunit methyltransferase G (B6EIC1; by sequence model)
- Alteromonas mediterranea (strain DSM 17117 / CIP 110805 / LMG 28347 / Deep ecotype): rlmG, Ribosomal RNA large subunit methyltransferase G (B4RZB4; by sequence model)
- Citrobacter koseri (strain ATCC BAA-895 / CDC 4225-83 / SGSC4696): rlmG, Ribosomal RNA large subunit methyltransferase G (A8APY0; by sequence model)
- Colwellia psychrerythraea (strain 34H / ATCC BAA-681) (Vibrio psychroerythus): rlmG, Ribosomal RNA large subunit methyltransferase G (Q488Q3; by sequence model)
- Cronobacter sakazakii (strain ATCC BAA-894) (Enterobacter sakazakii): rlmG, Ribosomal RNA large subunit methyltransferase G (A7MIS8; by sequence model)
- Ectopseudomonas mendocina (strain ymp) (Pseudomonas mendocina): rlmG, Ribosomal RNA large subunit methyltransferase G (A4XQA3; by sequence model)
- Enterobacter sp. (strain 638): rlmG, Ribosomal RNA large subunit methyltransferase G (A4WER8; by sequence model)
- Erwinia tasmaniensis (strain DSM 17950 / CFBP 7177 / CIP 109463 / NCPPB 4357 / Et1/99): rlmG, Ribosomal RNA large subunit methyltransferase G (B2VDD5; by sequence model)
- Escherichia coli (strain ATCC 8739 / DSM 1576 / NBRC 3972 / NCIMB 8545 / WDCM 00012 / Crooks): rlmG, Ribosomal RNA large subunit methyltransferase G (B1IRN3; by sequence model)
- Escherichia coli (strain K12 / DH10B): rlmG, Ribosomal RNA large subunit methyltransferase G (B1XG88; by sequence model)
- Escherichia coli (strain SMS-3-5 / SECEC): rlmG, Ribosomal RNA large subunit methyltransferase G (B1LFI2; by sequence model)
- Escherichia coli (strain UTI89 / UPEC): rlmG, Ribosomal RNA large subunit methyltransferase G (Q1R6P6; by sequence model)
- Escherichia coli O139:H28 (strain E24377A / ETEC): rlmG, Ribosomal RNA large subunit methyltransferase G (A7ZRW7; by sequence model)
- Escherichia coli O157:H7: rlmG, Ribosomal RNA large subunit methyltransferase G (Q8XAK8; by sequence model)
- Escherichia coli O157:H7 (strain EC4115 / EHEC): rlmG, Ribosomal RNA large subunit methyltransferase G (B5YRC4; by sequence model)
- Escherichia coli O1:K1 / APEC: rlmG, Ribosomal RNA large subunit methyltransferase G (A1AG02; by sequence model)
- Escherichia coli O6:H1 (strain CFT073 / ATCC 700928 / UPEC): rlmG, Ribosomal RNA large subunit methyltransferase G (Q8FDE5; by sequence model)
- Escherichia coli O6:K15:H31 (strain 536 / UPEC): rlmG, Ribosomal RNA large subunit methyltransferase G (Q0TD22; by sequence model)
- Escherichia coli O9:H4 (strain HS): rlmG, Ribosomal RNA large subunit methyltransferase G (A8A4P1; by sequence model)
- Klebsiella pneumoniae subsp. pneumoniae (strain ATCC 700721 / MGH 78578): rlmG, Ribosomal RNA large subunit methyltransferase G (A6TEC2; by sequence model)
- Klebsiella variicola (strain 342) (Klebsiella pneumoniae): rlmG, Ribosomal RNA large subunit methyltransferase G (B5XTX7; by sequence model)
- Magnetococcus marinus (strain ATCC BAA-1437 / JCM 17883 / MC-1): rlmG, Ribosomal RNA large subunit methyltransferase G (A0L9S5; by sequence model)
- Pectobacterium atrosepticum (strain SCRI 1043 / ATCC BAA-672) (Erwinia carotovora subsp. atroseptica): rlmG, Ribosomal RNA large subunit methyltransferase G (Q6D9G1; by sequence model)
- Photobacterium profundum (strain SS9): rlmG, Ribosomal RNA large subunit methyltransferase G (Q6LTZ3; by sequence model)
- Pseudoalteromonas atlantica (strain T6c / ATCC BAA-1087): rlmG, Ribosomal RNA large subunit methyltransferase G (Q15YR1; by sequence model)
- Pseudoalteromonas translucida (strain TAC 125): rlmG, Ribosomal RNA large subunit methyltransferase G (Q3IHQ6; by sequence model)
- Pseudomonas aeruginosa (strain ATCC 15692 / DSM 22644 / CIP 104116 / JCM 14847 / LMG 12228 / 1C / PRS 101 / PAO1): rlmG, Ribosomal RNA large subunit methyltransferase G (Q9HVH4; by sequence model)
- Pseudomonas aeruginosa (strain UCBPP-PA14): rlmG, Ribosomal RNA large subunit methyltransferase G (Q02G60; by sequence model)
- Pseudomonas entomophila (strain DSM 28517 / CCUG 61470 / CECT 7985 / L48): rlmG, Ribosomal RNA large subunit methyltransferase G (Q1I4K4; by sequence model)
- Pseudomonas fluorescens (strain ATCC BAA-477 / NRRL B-23932 / Pf-5): rlmG, Ribosomal RNA large subunit methyltransferase G (Q4K5Q4; by sequence model)
- Pseudomonas fluorescens (strain Pf0-1): rlmG, Ribosomal RNA large subunit methyltransferase G (Q3K6H7; by sequence model)
- Pseudomonas paraeruginosa (strain DSM 24068 / PA7) (Pseudomonas aeruginosa (strain PA7)): rlmG, Ribosomal RNA large subunit methyltransferase G (A6VC08; by sequence model)
- Pseudomonas putida (strain ATCC 47054 / DSM 6125 / CFBP 8728 / NCIMB 11950 / KT2440): rlmG, Ribosomal RNA large subunit methyltransferase G (Q88E20; by sequence model)
- Pseudomonas putida (strain ATCC 700007 / DSM 6899 / JCM 31910 / BCRC 17059 / LMG 24140 / F1): rlmG, Ribosomal RNA large subunit methyltransferase G (A5W920; by sequence model)
- Pseudomonas putida (strain GB-1): rlmG, Ribosomal RNA large subunit methyltransferase G (B0KHQ8; by sequence model)
- Pseudomonas putida (strain W619): rlmG, Ribosomal RNA large subunit methyltransferase G (B1J2W7; by sequence model)
- Pseudomonas savastanoi pv. phaseolicola (Pseudomonas syringae pv. phaseolicola): rlmG, Ribosomal RNA large subunit methyltransferase G (Q0EDR2; by sequence model)
- Pseudomonas savastanoi pv. phaseolicola (strain 1448A / Race 6) (Pseudomonas syringae pv. phaseolicola (strain 1448A / Race 6)): rlmG, Ribosomal RNA large subunit methyltransferase G (Q48DT7; by sequence model)
- Pseudomonas syringae pv. syringae (strain B728a): rlmG, Ribosomal RNA large subunit methyltransferase G (Q4ZNG3; by sequence model)
- Pseudomonas syringae pv. tomato (strain ATCC BAA-871 / DC3000): rlmG, Ribosomal RNA large subunit methyltransferase G (Q87WA9; by sequence model)
- Psychromonas ingrahamii (strain DSM 17664 / CCUG 51855 / 37): rlmG, Ribosomal RNA large subunit methyltransferase G (A1SX22; by sequence model)
- Salmonella agona (strain SL483): rlmG, Ribosomal RNA large subunit methyltransferase G (B5F6B6; by sequence model)
- Salmonella arizonae (strain ATCC BAA-731 / CDC346-86 / RSK2980): rlmG, Ribosomal RNA large subunit methyltransferase G (A9MPU2; by sequence model)
- Salmonella choleraesuis (strain SC-B67): rlmG, Ribosomal RNA large subunit methyltransferase G (Q57JN9; by sequence model)
- Salmonella dublin (strain CT_02021853): rlmG, Ribosomal RNA large subunit methyltransferase G (B5FHV5; by sequence model)
- Salmonella enteritidis PT4 (strain P125109): rlmG, Ribosomal RNA large subunit methyltransferase G (B5QZ55; by sequence model)
- Salmonella gallinarum (strain 287/91 / NCTC 13346): rlmG, Ribosomal RNA large subunit methyltransferase G (B5REH7; by sequence model)
- Salmonella heidelberg (strain SL476): rlmG, Ribosomal RNA large subunit methyltransferase G (B4TIU8; by sequence model)
- Salmonella newport (strain SL254): rlmG, Ribosomal RNA large subunit methyltransferase G (B4T690; by sequence model)
- Salmonella paratyphi A (strain AKU_12601): rlmG, Ribosomal RNA large subunit methyltransferase G (B5BG31; by sequence model)
- Salmonella paratyphi A (strain ATCC 9150 / SARB42): rlmG, Ribosomal RNA large subunit methyltransferase G (Q5PC93; by sequence model)
- Salmonella paratyphi B (strain ATCC BAA-1250 / SPB7): rlmG, Ribosomal RNA large subunit methyltransferase G (A9N601; by sequence model)
- Salmonella schwarzengrund (strain CVM19633): rlmG, Ribosomal RNA large subunit methyltransferase G (B4TVV4; by sequence model)
- Salmonella typhi: rlmG, Ribosomal RNA large subunit methyltransferase G (Q8Z3L8; by sequence model)
- Salmonella typhimurium (strain LT2 / SGSC1412 / ATCC 700720): rlmG, Ribosomal RNA large subunit methyltransferase G (Q8ZLX5; by sequence model)
- Serratia proteamaculans (strain 568): rlmG, Ribosomal RNA large subunit methyltransferase G (A8GJW6; by sequence model)
- Shewanella amazonensis (strain ATCC BAA-1098 / SB2B): rlmG, Ribosomal RNA large subunit methyltransferase G (A1S8P4; by sequence model)
- Shewanella baltica (strain OS155 / ATCC BAA-1091): rlmG, Ribosomal RNA large subunit methyltransferase G (A3D130; by sequence model)
- Shewanella baltica (strain OS185): rlmG, Ribosomal RNA large subunit methyltransferase G (A6WRY2; by sequence model)
- Shewanella baltica (strain OS195): rlmG, Ribosomal RNA large subunit methyltransferase G (A9L0V0; by sequence model)
- Shewanella denitrificans (strain OS217 / ATCC BAA-1090 / DSM 15013): rlmG, Ribosomal RNA large subunit methyltransferase G (Q12K11; by sequence model)
- Shewanella frigidimarina (strain NCIMB 400): rlmG, Ribosomal RNA large subunit methyltransferase G (Q07YH6; by sequence model)
- Shewanella halifaxensis (strain HAW-EB4): rlmG, Ribosomal RNA large subunit methyltransferase G (B0TR07; by sequence model)
- Shewanella loihica (strain ATCC BAA-1088 / PV-4): rlmG, Ribosomal RNA large subunit methyltransferase G (A3QH04; by sequence model)
- Shewanella oneidensis (strain ATCC 700550 / JCM 31522 / CIP 106686 / LMG 19005 / NCIMB 14063 / MR-1): rlmG, Ribosomal RNA large subunit methyltransferase G (Q8EHW5; by sequence model)
- Shewanella pealeana (strain ATCC 700345 / ANG-SQ1): rlmG, Ribosomal RNA large subunit methyltransferase G (A8H786; by sequence model)
- Shewanella putrefaciens (strain CN-32 / ATCC BAA-453): rlmG, Ribosomal RNA large subunit methyltransferase G (A4Y3Y0; by sequence model)
- Shewanella sediminis (strain HAW-EB3): rlmG, Ribosomal RNA large subunit methyltransferase G (A8FYW7; by sequence model)
- Shewanella sp. (strain ANA-3): rlmG, Ribosomal RNA large subunit methyltransferase G (A0KTP8; by sequence model)
- Shewanella sp. (strain MR-4): rlmG, Ribosomal RNA large subunit methyltransferase G (Q0HLQ7; by sequence model)
- Shewanella sp. (strain MR-7): rlmG, Ribosomal RNA large subunit methyltransferase G (Q0HY38; by sequence model)
- Shewanella sp. (strain W3-18-1): rlmG, Ribosomal RNA large subunit methyltransferase G (A1RN12; by sequence model)
- Shewanella woodyi (strain ATCC 51908 / MS32): rlmG, Ribosomal RNA large subunit methyltransferase G (B1KD54; by sequence model)
- Shigella boydii serotype 18 (strain CDC 3083-94 / BS512): rlmG, Ribosomal RNA large subunit methyltransferase G (B2U1T3; by sequence model)
- Shigella boydii serotype 4 (strain Sb227): rlmG, Ribosomal RNA large subunit methyltransferase G (Q31WU9; by sequence model)
- Shigella dysenteriae serotype 1 (strain Sd197): rlmG, Ribosomal RNA large subunit methyltransferase G (Q32BN8; by sequence model)
- Shigella flexneri: rlmG, Ribosomal RNA large subunit methyltransferase G (Q821A5; by sequence model)
- Shigella flexneri serotype 5b (strain 8401): rlmG, Ribosomal RNA large subunit methyltransferase G (Q0T0I4; by sequence model)
- Shigella sonnei (strain Ss046): rlmG, Ribosomal RNA large subunit methyltransferase G (Q3YXQ6; by sequence model)
- Streptomyces avermitilis (strain ATCC 31267 / DSM 46492 / JCM 5070 / NBRC 14893 / NCIMB 12804 / NRRL 8165 / MA-4680): rlmG, Ribosomal RNA large subunit methyltransferase G (Q82N59; by sequence model)
- Streptomyces coelicolor (strain ATCC BAA-471 / A3(2) / M145): rlmG, Ribosomal RNA large subunit methyltransferase G (Q9K3L9; by sequence model)
- Streptomyces griseus subsp. griseus (strain JCM 4626 / CBS 651.72 / NBRC 13350 / KCC S-0626 / ISP 5235): rlmG, Ribosomal RNA large subunit methyltransferase G (B1VMX8; by sequence model)
- Stutzerimonas stutzeri (strain A1501) (Pseudomonas stutzeri): rlmG, Ribosomal RNA large subunit methyltransferase G (A4VI28; by sequence model)
- Vibrio atlanticus (strain LGP32) (Vibrio splendidus (strain Mel32)): rlmG, Ribosomal RNA large subunit methyltransferase G (B7VKD0; by sequence model)
- Vibrio campbellii (strain ATCC BAA-1116): rlmG, Ribosomal RNA large subunit methyltransferase G (A7N1U8; by sequence model)
- Vibrio cholerae serotype O1 (strain ATCC 39315 / El Tor Inaba N16961): rlmG, Ribosomal RNA large subunit methyltransferase G (Q9KPR9; by sequence model)
- Vibrio cholerae serotype O1 (strain ATCC 39541 / Classical Ogawa 395 / O395): rlmG, Ribosomal RNA large subunit methyltransferase G (A5F5X3; by sequence model)
- Vibrio parahaemolyticus serotype O3:K6 (strain RIMD 2210633): rlmG, Ribosomal RNA large subunit methyltransferase G (Q87MA4; by sequence model)
- Vibrio vulnificus (strain CMCP6): rlmG, Ribosomal RNA large subunit methyltransferase G (Q8DBJ8; by sequence model)
- Vibrio vulnificus (strain YJ016): rlmG, Ribosomal RNA large subunit methyltransferase G (Q7MIC5; by sequence model)
- Yersinia enterocolitica serotype O:8 / biotype 1B (strain NCTC 13174 / 8081): rlmG, Ribosomal RNA large subunit methyltransferase G (A1JR10; by sequence model)
- Yersinia pestis: rlmG, Ribosomal RNA large subunit methyltransferase G (Q0WJ78; by sequence model)
- Yersinia pestis (strain Pestoides F): rlmG, Ribosomal RNA large subunit methyltransferase G (A4THM8; by sequence model)
- Yersinia pestis bv. Antiqua (strain Angola): rlmG, Ribosomal RNA large subunit methyltransferase G (A9R1N3; by sequence model)
- Yersinia pestis bv. Antiqua (strain Antiqua): rlmG, Ribosomal RNA large subunit methyltransferase G (Q1C310; by sequence model)
- Yersinia pestis bv. Antiqua (strain Nepal516): rlmG, Ribosomal RNA large subunit methyltransferase G (Q1CMJ1; by sequence model)
- Yersinia pseudotuberculosis serotype I (strain IP32953): rlmG, Ribosomal RNA large subunit methyltransferase G (Q665P6; by sequence model)
- Yersinia pseudotuberculosis serotype IB (strain PB1/+): rlmG, Ribosomal RNA large subunit methyltransferase G (B2K3B8; by sequence model)
- Yersinia pseudotuberculosis serotype O:1b (strain IP 31758): rlmG, Ribosomal RNA large subunit methyltransferase G (A7FE15; by sequence model)
- Yersinia pseudotuberculosis serotype O:3 (strain YPIII): rlmG, Ribosomal RNA large subunit methyltransferase G (B1JLA4; by sequence model)

Literature: PMID:17010380
